MNXR164126: 11-hydroxysugiol 20-monooxygenase

Reaction: a reduced flavin + O2 + 11-hydroxyferruginol = an oxidized flavin + 11,20-dihydroxyferruginol + H2O
Not balanced or not checked.
Compounds:
- a reduced flavin (MNXM728238; chebi:62787), C12H11N4O2*, charge 0, SMILES [*]N1C2=CC(C)=C(C)C=C2NC2=C1NC(=O)NC2=O
- O2 (MNXM735438; chebi:15379), O2, charge 0, SMILES O=O
- 11-hydroxyferruginol (MNXM745645; chebi:138942), C20H30O2, charge 0, SMILES CC(C)C1=C(O)C(O)=C2C(=C1)CC[C@H]1C(C)(C)CCC[C@]21C
- an oxidized flavin (MNXM729100; chebi:60531), C12H8N4O2*, charge -1, SMILES [*]N1C2=CC(C)=C(C)C=C2N=C2C(=O)[N-]C(=O)N=C21
- 11,20-dihydroxyferruginol (MNXM745660; chebi:138965), C20H30O3, charge 0, SMILES CC(C)C1=CC2=C(C(O)=C1O)[C@@]1(CO)CCCC(C)(C)[C@@H]1CC2
- H2O (WATER; mnx:WATER), H2O, charge 0, SMILES [H]O[H]
EC numbers: 1.14.14.67 (11-hydroxysugiol 20-monooxygenase)

The same reaction in each source database:
- MetaCyc RXN-18904: 11-hydroxyferruginol + a reduced [NADPH-hemoprotein reductase] + dioxygen => 11,20-dihydroxyferruginol + an oxidized [NADPH-hemoprotein reductase] + H2O
